Curated chemical-gene interactions, Comparative Toxicogenomics Database
Organism: Homo sapiens

The compound results in decreased expression of protein:
- CCL2, CCL3, CCL4, CCL5, CXCL8, VEGFA (PMID 20116850)

The compound results in decreased activity of protein:
- CAT (PMID 29248593)
- DIO1 (PMID 29228274)

The compound results in decreased expression of protein modified form:
- IL6R (PMID 20116850)

Interactions in context:
- the compound inhibits the reaction [SLC22A6 protein results in increased uptake of Anions] (PMID 11855680)
- the compound inhibits the reaction [SLC22A7 protein results in increased uptake of Anions] (PMID 11855680)

Effects on cell and tissue processes:
- the compound results in increased cellular response to UV-A, in Epidermis, Melanocytes, Cells, Cultured (PMID 29248593)
- [the compound results in increased cellular response to UV-A] which results in decreased activity of CAT protein, in Epidermis, Melanocytes, Cells, Cultured (PMID 29248593)
- [the compound results in increased cellular response to UV-A] which results in increased activity of TYR protein, in Epidermis, Melanocytes, Cells, Cultured (PMID 29248593)
- [the compound results in increased cellular response to UV-A] which results in increased negative regulation of cell population proliferation, in Epidermis, Melanocytes, Cells, Cultured (PMID 29248593)
- [the compound results in increased cellular response to UV-A] which results in increased positive regulation of glutathione peroxidase activity, in Epidermis, Melanocytes, Cells, Cultured (PMID 29248593)
- [the compound results in increased cellular response to UV-A] which results in increased positive regulation of melanin biosynthetic process, in Epidermis, Melanocytes, Cells, Cultured (PMID 29248593)
- [the compound results in increased cellular response to UV-A] which results in increased positive regulation of superoxide dismutase activity, in Epidermis, Melanocytes, Cells, Cultured (PMID 29248593)
- the compound results in increased negative regulation of cell population proliferation, in Epidermis, Melanocytes, Cells, Cultured (PMID 29248593)
- the compound results in increased positive regulation of glutathione peroxidase activity, in Epidermis, Melanocytes, Cells, Cultured (PMID 29248593)
- the compound results in increased positive regulation of reactive oxygen species biosynthetic process, in Epidermis, Melanocytes, Cells, Cultured (PMID 29248593)
- the compound results in increased positive regulation of superoxide dismutase activity, in Epidermis, Melanocytes, Cells, Cultured (PMID 29248593)

Compound: Oxytetracycline (MeSH D010118)
